A drug group

Class:
  Neuropsychiatric agent
  DG01564  Opioid receptor agonist
  Analgesic
  DG01984  Opioid analgesics
  Metabolizing enzyme substrate
  DG01644  CYP2D6 substrate
  DG01633  CYP3A/CYP3A4 substrate
  DG02913  CYP3A4 substrate

The drug group described above: Oxycodone
KEGG drug group DG00813

Members:
  D05312  Oxycodone (USAN/INN)  <US>
  D00847  Oxycodone hydrochloride (USP)  <US>
  D02175  Compound oxycodone (JP19)
  D03783  Oxycodone terephthalate (USP)
  D05462  Oxycodone hydrochloride hydrate (JP19)  <JP>

Comment:
  ATC code: N02AA05
